# SGCB
Organism: Homo sapiens

Complexes listed under this subunit:
Smooth muscle sarcoglycan complex SGC, beta-delta-zeta: SGCB, SGCD, SGCZ [Compleat; PMID 12189167]
Sarcoglycan-sarcospan-dystroglycan complex: SGCG, DAG1, SSPN, SGCB, SGCA, SGCD [Compleat; PMID 10767327]
Sarcoglycan-sarcospan complex SG-SPN: SGCG, SSPN, SGCB, SGCA, SGCD [CORUM, Compleat; PMID 10767327, 10189375]
Skeletal muscle sarcoglycan complex SGC, beta-gamma-delta-zeta: SGCG, SGCB, SGCD, SGCZ [Compleat; PMID 12189167]
Skeletal muscle sarcoglycan complex SGC, alpha-beta-gamma-delta: SGCG, SGCB, SGCA, SGCD [Compleat; PMID 10608889]
Skeletal muscle sarcoglycan complex SGC, epsilon-beta-gamma-delta: SGCE, SGCG, SGCB, SGCD [Compleat; PMID 10608889]
Skeletal muscle sarcoglycan complex SGC, alpha-beta-epsilon-gamma: SGCE, SGCG, SGCB, SGCA [Compleat; PMID 10608889]
Sarcoglycan-sarcospan-syntrophin-dystrobrevin complex: DTNB, SGCG, SNTA1, SNTB2, SNTB1, SSPN, SGCB, SGCA, SGCD, DTNA [Compleat; PMID 10767327]
Dystrophin glycoprotein complex, neuromuscular junction variant: UTRN, SGCG, SNTA1, SNTB1, DAG1 x2, SSPN, SGCB, SGCA, SGCD, DTNA [ComplexPortal; PMID 29068540, 14755292, 19899002]